RAB11FIP5: innate immunity interactions
Curated in InnateDB. Organism: Homo sapiens.

RAB11FIP5 physically interacts with TSC1 (physical interaction). two hybrid, PMID 17355907
SMAD3 interacts with RAB11FIP5 (physical association). tandem affinity purification, keratinocyte, keratinocyte cell line, PMID 18729074; affinity chromatography technology, PMID 18729074